Caption: Schematic of the effect of compounds on T3SS regulation in E. amylovora. Solid lines indicate direct regulation (protein-protein interaction or direct binding to the promoter region), and dashed lines indicate indirect regulation or hypothetical regulatory links based on evidence shown in E. amylovora or other plant-pathogenic bacteria. IM and OM, inner and outer membrane, respectively. Based on genetic analysis in E. amylovora and biochemical evidence obtained with P. stewartii (), HrpX/Y forms a two-component system that activates the transcription of hrpL (). HrpL activates the expression of the T3SS genes such as hrpA and hrpN (, ). HrpS is a σ54 enhancer-binding protein that activates the transcription of hrpL, independent of HrpXY (, ). Based on the two-component system study in E. amylovora and the evidences in P. syringae (, ), it is suggested that in E. amylovora, the GacAS two-component system may activate transcription of hrpS. Also, based on previous work in P. carotovorum () and the evidence of the functional homolog of rsmB found in E. amylovora E9 (), the rsmB-RsmA system may regulate the T3SS by affecting the stability of hrpL mRNA in E. amylovora. In this study, we observed that TMCA, BA, and EHPES significantly alter the hrpA promoter activity through HrpS-HrpL pathway. In addition, TMCA alters the T3SS expression through the rsmBEa-RsmAEapathway.
Paper: Discovery of Plant Phenolic Compounds That Act as Type III Secretion System Inhibitors or Inducers of the Fire Blight Pathogen, Erwinia amylovora. Devanshi Khokhani, et al. Appl Environ Microbiol. 2013 Sep;79(18):5424-5436. PMC3754148, F1
Pathway figure: Schematic of the effect of compounds on T3SS regulation in E
